N-benzyl-N-methyl-2-(7-methyl-8-oxo-2-phenyl-7,8-dihydro-9H-purin-9-yl)acetamide
Mus musculus, Comparative Toxicogenomics Database, MeSH C545830

N-benzyl-N-methyl-2-(7-methyl-8-oxo-2-phenyl-7,8-dihydro-9H-purin-9-yl)acetamide binds to protein:
- Tspo (PMID 19720292)
